Reaction: 1-piperideine-2-carboxylic acid zwitterion (CHEBI:77631) + 2 dioxygen (CHEBI:15379) => picolinate (CHEBI:38184) + 2 hydrogen peroxide (CHEBI:16240) + hydron (CHEBI:15378)

Catalytic residues:
- Arg53 (Arg53 in PDB 2oln chain A, CATH 3.50.50.60): electrostatic stabiliser
- Trp355 (Trp355 in PDB 2oln chain A, CATH 3.50.50.60): electrostatic stabiliser
- Asp276 (Asp276 in PDB 2oln chain A, CATH 3.30.9.10): steric role
- Glu101 (Glu101 in PDB 2oln chain A, CATH 3.30.9.10): steric role
- Cys321 (Cys321 in PDB 2oln chain A, CATH 3.30.9.10): alter redox potential, covalently attached
- Lys358 (Lys358 in PDB 2oln chain A, CATH 3.50.50.60): electrostatic stabiliser
- Tyr258 (Tyr258 in PDB 2oln chain A, CATH 3.30.9.10): electrostatic stabiliser

Mechanism proposal 1 (rating 3 of 3): The mechanism is proposed to occur by an initial enamine tautomerisation to eliminate the first hydride to FAD. The substrate then undergoes a second tautomerisation and concomitant loss of a proton, regenerating the enamine tautomer. The intermediate then undergoes a second tautomerisation to generate the isomer that is ready for the second hydride elimination to FAD to generate the final product.
Step 1. The enamine tautomer eliminates a hydride ion to the covalently attached FAD cofactor.
Step 2. The FAD cofactor abstracts a proton from the intermediate to generate the second enamine tautomer.
Step 3. The FAD cofactor initiates a second proton transfer to generate the final enamine tautomer required.
Step 4. FAD undergoes oxidation to regenerate it for the final hydride transfer.
Step 5. The enamine eliminates the second hydride to FAD.
Step 6. Dioxygen regenerates the cofactor along with the final protonation state of the product.
Chemical components: native state of cofactor regenerated, overall product formed, native state of enzyme regenerated, hydride transfer, assisted tautomerisation (not keto-enol), overall reactant used, proton transfer
References: doi:10.1021/bi020515y; (PMID:17697998); (PMID:17223703); (PMID:19530706); (PMID:19702312); (PMID:19354202)

The enzyme is NikD (EC 1.-.-.-), M-CSA entry 942. Reference protein: Q9X9P9.
NikD is an unusual amino acid oxidising enzyme that contains covalently bound FAD and catalyses a 4-electron oxidation of piperideine-2-carboxylic acid to picolinate and plays a critical role in the biosynthesis of nikkomycin antibiotics. Nikkomycins are potent antifungal agents that block cell wall formation by inhibiting the biosynthesis of chitin, the second most abundant polysaccharide in nature. NikD exhibits two unique structural features as compared with other members of the MSOX family of amino acid oxidases: nikD contains a mobile cation-binding loop of unknown function that has been shown to bind sodium or potassium ions. nikD exhibits two distinct modes for substrate binding, as judged by the open and closed forms of the enzyme·picolinate complex. In the closed form, picolinate is bound parallel with the flavin ring, the indole ring of Trp355 is perpendicular to the flavin ring, and the active site is inaccessible to solvent. This ligand binding mode is compatible with redox catalysis and similar to that observed with MSOX. In the open form, picolinate is bound perpendicular to the flavin ring, Trp355 is stacked atop the flavin ring, and the active site is accessible to solvent. This binding mode is not compatible with redox catalysis or observed with MSOX. However, the coplanar orientation of the flavin and indole rings is required for charge-transfer interaction between FAD and Trp355, a feature observed with solutions of the ligand-free enzyme at weakly alkaline pH
